FBXO7 (F-box protein 7)
Signalling relations curated in SPIKE. Organism: Homo sapiens.

Interacts with: PRKRA (Y2H) [PMID 18624398]; CUL1 (Y2H) [PMID 17145710]; SKP1 (IP) [PMID 10531035, 16189514]